MNXR200244: reaction in the MetaNetX namespace

Reaction: furaquinocin C (MNXM1368425) = 6-linalyl-2-O,3-dimethylflaviolin (MNXM146514) + H(+) (MNXM1)
Mass and charge balanced.
Compounds:
- furaquinocin C (MNXM1368425; metacycM:CPD-16661), C22H26O5, charge 0, SMILES COC1=C(C)C(=O)C2=C(C=C(O)C3=C2OC(C)[C@]3(C)CCC=C(C)C)C1=O
- 6-linalyl-2-O,3-dimethylflaviolin (MNXM146514; chebi:78588), C22H25O5, charge -1, SMILES C=CC(C)(CCC=C(C)C)C1=C(O)C2=C(C=C1[O-])C(=O)C(OC)=C(C)C2=O
- H(+) (MNXM1; mnx:PROTON), H, charge 1, SMILES [H+]

The same reaction in each source database:
- MetaCyc RXN-23738: 6-linalyl-2-O,3-dimethylflaviolin => furaquinocin C
